MNXR96333: Biotin transport from the mitochondria to the cytosol

Reaction: biotin (MNXM304) [side 1] = biotin (MNXM304) [side 2]
Mass and charge balanced. Transport between compartments.
Compounds:
- biotin (MNXM304; chebi:57586), C10H15N2O3S, charge -1, SMILES O=C([O-])CCCC[C@@H]1SC[C@@H]2NC(=O)N[C@@H]21

The same reaction in each source database:
- BiGG BIOTINt_c (Biotin transport from the mitochondria to the cytosol): Biotin [cytosol] = Biotin [mitochondrion]
- BiGG BIOTINt_h (Biotin transport from the cytosol to the plastid): Biotin [chloroplast] = Biotin [cytosol]
- BiGG BTNTe (Release of biotin across the basolatral membrane): Biotin [extracellular] = Biotin [cytosol]
- BiGG BTNtex (Biotin transport via diffusion (extracellular to periplasm)): Biotin [periplasm] = Biotin [extracellular]
- BiGG BTNtn (Biotin transport, nuclear): Biotin [nucleus] = Biotin [cytosol]
- BiGG DM_btn_m (DM btn): Biotin [model boundary] = Biotin [mitochondrion]
- BiGG DM_btn_n (DM btn): Biotin [model boundary] = Biotin [nucleus]
- BiGG EX_btn_e (Biotin exchange): Biotin [model boundary] = Biotin [extracellular]
- BiGG SK_btn_c (Sink btn): Biotin [model boundary] = Biotin [cytosol]
- MetaCyc TRANS-RXN0-240: biotin [outside] => biotin [inside]
- Rhea 28458: biotin(in) = biotin(out)
- ModelSEED rxn29122 (TRANS-RXN0-240.cp; biotin transport): BIOT [outside] = BIOT [inside]
- ModelSEED rxn38791 (biotin transport (Plasma membrane); TRANS-RXN0-240.cp; TRANS-RXNBWI-23.ce; biotin transport): BIOT [outside] = BIOT [inside]
- ModelSEED rxn38792 (biotin transport (Plastidial membrane); TRANS-RXN0-240.cp; TRANS-RXNBWI-24.cd; biotin transport): BIOT [outside] = BIOT [inside]
- ModelSEED rxn38793 (biotin transport (Mitochondrial membrane); TRANS-RXN0-240.cp; TRANS-RXNBWI-25.cm; biotin transport): BIOT [inside] = BIOT [outside]
- VMH BTNT5r: Biotin [extracellular] => Biotin [cytosol]
- VMH BTNT5rpp: Biotin [periplasm] => Biotin [cytosol]
- VMH BTNTe: Biotin [cytosol] => Biotin [extracellular]
- VMH BTNtex: Biotin [extracellular] => Biotin [periplasm]
- VMH BTNtn: Biotin [cytosol] => Biotin [nucleus]
